Automatic matches of the figure's words to Homo sapiens gene names (unchecked): TLR9, TLR2, MYD88, CGAS, IRF7, TBK1, IRF3

Caption: An overview of the innate response to AAV vectors. (A) Upon AAV infection, AAV’s genome DNA can act as PAMP, leading to the activation of TLR2 and TLR9. Then, TLRs activate NF-κB and IRF7 via MyD88 signaling pathway, this activation ultimately regulates the production of IFN-I and ISGs [,,]. (B) The ITR structure of the AAV genome may activate cytoplasmic DNA to induce cGAS and antiviral genes and activate the cGAS-STING signaling pathway []. (C) Due to the promoter activity of the ITR of AAV, AAV may form dsRNA in target cells and trigger the RIG-I/MDA5-mediated RLR-MAVS innate immune signaling pathway [,]. The “(?)” in the figure implies that dsRNA could be theoretically formed during this process, but has not been demonstrated so far.
Paper: Innate Immune Response to Viral Vectors in Gene Therapy. Yixuan Wang, et al. Viruses. 2023 Sep;15(9):1801. PMC10536768, F3
Pathway figure: Innate Immune Response to Viral Vectors in Gene Therapy
